KIR2DS4: pathway-derived functional interactions
Reactome functional interaction network. Organism: Homo sapiens.

KIR2DS4 is functionally linked, without direction, to [same complex, shared input] TYROBP.
KIR2DS4 is functionally linked, without direction, to [same complex] B2M, HLA-C.